D-Xylonate
KEGG compound C00502

Properties:
* Formula: C5H10O6
* Exact mass: 166.0477
* Mol weight: 166.13

Reactions:
* D-Xylonolactone + H2O <=> D-Xylonate (R02427, EC 3.1.1.110)
* D-Xylono-1,4-lactone + H2O <=> D-Xylonate (R02428, EC 3.1.1.68)
* D-Xylonate <=> 2-Dehydro-3-deoxy-D-xylonate + H2O (R02429, EC 4.2.1.82)

Pathways:
* Pentose and glucuronate interconversions (map00040)
* Metabolic pathways (map01100)

Cross-references:
* CAS: 526-91-0
* PubChem: 3785
* PDB-CCD: TK8[PDBj]
* NIKKAJI: J387.172J
